An enzyme class
Reactions measured:
- NAD+ + Testosterone <-> NADH + H+ + Androst-4-ene-3,17-dione
- NAD+ + Estradiol-17beta <-> NADH + H+ + Estrone
- NAD+ + 5alpha-Androstane-17beta-ol-3-one <-> NADH + H+ + 5alpha-Androstane-3,17-dione
- NAD+ + 5beta-Androstane-3alpha,17beta-diol <-> NADH + H+ + 3alpha-Hydroxy-5beta-androstan-17-one
- NAD+ + 5alpha-Androstane-3alpha,17beta-diol <-> NADH + H+ + 5alpha-Androstan-3alpha-ol-17-one
- NAD+ + 5beta-Androstane-17beta-ol-3-one <-> NADH + H+ + 5beta-Androstane-3,17-dione
- NADH + H+ + Estrone 3-sulfate <-> NAD+ + Estradiol-17beta 3-sulfate
- H+ + NADPH + 5alpha-Androstane-3alpha-ol-17-one <-> NADP+ + 5alpha-Androstane-3alpha,17beta-diol
- NADP+ + 5alpha-Androstane-17beta-ol-3-one <-> H+ + NADPH + 5alpha-Androstane-3,17-dione
- NADP+ + Testosterone <-> H+ + NADPH + Androst-4-ene-3,17-dione
- NAD+ + Testosterone <-> NADH + H+ + Androst-4-ene-3,17-dione

EC 1.1.1.239, 3alpha(17beta)-hydroxysteroid dehydrogenase (NAD+) (SABIO-RK enzyme)
Other names: 3alpha(or 17beta)-hydroxysteroid:NAD+ oxidoreductase; 3alpha,17beta-hydroxy steroid dehydrogenase; 3alpha(17beta)-HSD; 3alpha(17beta)-hydroxysteroid dehydrogenase (NAD+)
Class: Oxidoreductases > Acting on the CH-OH group of donors > With NAD(+) or NADP(+) as acceptor